Text mining of the figure suggests these Homo sapiens genes: ATM, CDK2, CDC25A, ATR, CDK1, CDC25C, PLK1

Caption: G1 arrest: ATM can phosphorylate CHK2 to activate the P53 pathway and the accumulation of P21 and finally cause the ubiquitination degradation of CDC25A to suppress CDK2. S and G2 arrest: CHK1 is primarily activated by ATR, which promotes CDC25A/B/C degradation and inhibits CDK1 and cell cycle progression (,,,). ATM, Ataxia telangiectasia mutated; CHK, checkpoint kinase; CDC25, cell division cycle 25; CDK, cyclin-dependent kinase; ATR, ataxia-telangiectasia-mutated-and-Rad3-related kinase.
Paper: Properties of flavonoids in the treatment of bladder cancer (Review). Yue Lv, et al. Exp Ther Med. 2022 Nov;24(5):676. PMC9522619, F1
Pathway figure: Properties of flavonoids in the treatment of bladder cancer (Review)
